# 10-deoxysarpagine:NADP+ oxidoreductase
KEGG reaction R05827

[Equation]
10-Deoxysarpagine + NADP+ <=> Vellosimine + NADPH + H+

[Compounds]
* NADPH (C00005, C21H30N7O17P3)
* NADP+ (C00006, C21H29N7O17P3)
* H+ (C00080, H)
* Vellosimine (C11634, C19H20N2O)
* 10-Deoxysarpagine (C11635, C19H22N2O)

[Substrate-product pairs]
* NADPH / NADP+ (RC00001)
* Vellosimine / 10-Deoxysarpagine (RC00450)

[Pathways]
* Indole alkaloid biosynthesis (map00901)
* Biosynthesis of secondary metabolites (map01110)

[Enzymes]
* vellosimine dehydrogenase (EC 1.1.1.273)

[Cross-references]
* RHEA: 20032
